MNXR143360: Sink 5moxact

Reaction: 5-methoxyindole-3-acetic acid (MNXM38195) [side 1] = 5-methoxyindole-3-acetic acid (MNXM38195) [side 2]
Mass and charge balanced. Transport between compartments.
Compounds:
- 5-methoxyindole-3-acetic acid (MNXM38195; chebi:28281), C11H11NO3, charge 0, SMILES COC1=CC2=C(C=C1)NC=C2CC(=O)O

The same reaction in each source database:
- BiGG SK_5moxact_c (Sink 5moxact): 5-Methoxyindoleacetate [model boundary] = 5-Methoxyindoleacetate [cytosol]
